A KEGG ortholog group

## Diseases
* Mitochondrial complex I deficiency (H00473)

## Functional classification
* KEGG Orthology (KO) > Brite Hierarchies > Protein families: genetic information processing > Mitochondrial biogenesis
* Mitochondrial biogenesis > Mitochondrial quality control factors > Mitochondrial respiratory chain complex assembly factors > Complex-I assembly factors

Name of this ortholog: FAD-dependent oxidoreductase domain-containing protein 1
KEGG ortholog K18166
Symbol: FOXRED1

## Genes in model organisms
* Homo sapiens (human): FOXRED1
* Mus musculus (house mouse): Foxred1
* Drosophila melanogaster (fruit fly): l(2)37Bb, CG3270
* Caenorhabditis elegans (nematode): M04B2.4
* Rattus norvegicus (rat): Foxred1
* Danio rerio (zebrafish): foxred1

## Cross-references
* COG: COG0665

## References
* Calvo SE et al. High-throughput, pooled sequencing identifies mutations in NUBPL and FOXRED1 in human complex I deficiency. Nat Genet 42:851-8 (2010) PMID:20818383
